Eucatropine hydrochloride (USP XXXII)
KEGG drug D04116

## Properties
Formula: C17H25NO3. HCl
Exact mass: 327.1601
Mol weight: 327.84

## Efficacy
Muscarinic acetylcholine receptor antagonist

## Pathways of the targets
Neuroactive ligand-receptor interaction (hsa04080)
Cholinergic synapse (hsa04725)

## Interactions
Drug interaction

## Class
Neuropsychiatric agent
DG01491  Muscarinic cholinergic receptor antagonist

## Classification
Drug groups > Neuropsychiatric agent > DG01491  Muscarinic cholinergic receptor antagonist
Target-based classification of drugs > G Protein-coupled receptors > Rhodopsin family > Acetylcholine (muscarinic) > CHRM

## Comment
Atropine derivative

## Cross-references
CAS: 536-93-6
PubChem: 47206064
LigandBox: D04116
J-GLOBAL: J244.617K
